Ube2v2 (MGI:MGI:1917870)
GO-CAM causal activity model. Organism: Mus musculus.

Annotated activities:
- Ube2v2 acts causally upstream of or within error-free postreplication DNA repair [genetic interaction: PMID 11406273]
- Ube2v2 has protein binding [physical interaction: PMID 11406273]
- Ube2v2 has protein binding; input Ube2n [physical interaction: PMID 12039045]